Reaction: hydrogencarbonate (MNXM1094693) [side 1] + prostaglandin C1 (MNXM1108268) [side 2] + glutathione (MNXM490899) [side 1] = hydrogencarbonate (MNXM1094693) [side 2] + prostaglandin C1 (MNXM1108268) [side 1] + glutathione (MNXM490899) [side 2]
Mass and charge balanced. Transport between compartments.
Compounds:
- hydrogencarbonate (MNXM1094693; chebi:17544), CHO3, charge -1, SMILES [H]OC(=O)[O-]
- prostaglandin C1 (MNXM1108268; chebi:57399), C20H31O4, charge -1, SMILES CCCCC[C@H](O)/C=C/C1=CCC(=O)[C@@H]1CCCCCCC(=O)[O-]
- glutathione (MNXM490899; chebi:57925), C10H16N3O6S, charge -1, SMILES [NH3+][C@@H](CCC(=O)N[C@@H](CS)C(=O)NCC(=O)[O-])C(=O)[O-]

The same reaction in each source database:
- BiGG: Reduced glutathione [extracellular] + Bicarbonate [extracellular] + Prostaglandin C1(1-) [cytosol] = Reduced glutathione [cytosol] + Bicarbonate [cytosol] + Prostaglandin C1(1-) [extracellular]
- VMH: Bicarbonate [cytosol] + Reduced glutathione [cytosol] + prostaglandin C1(1-) [extracellular] => Bicarbonate [extracellular] + Reduced glutathione [extracellular] + prostaglandin C1(1-) [cytosol]

Names: Resistance-Nodulation-Cell Division (RND)
EC numbers: 2.A.60.1.2
Source identifiers: BiGG r2323, VMH r2323
MetaNetX MNXR106220
